MNXR160256: Phosphatidate phosphatase (16:1(9Z)/18:1(9Z))

Reaction: 1,2-Diacyl-sn-glycerol(16:1(9Z)/18:1(9Z)) (MNXM1091524) + phosphate (MNXM9) = 1-9-hexadecenoyl-2-9-octadecenoyl-sn-glycerol-3-phosphate (MNXM1093536) + H2O (WATER)
Not balanced or not checked.
Compounds:
- 1,2-Diacyl-sn-glycerol(16:1(9Z)/18:1(9Z)) (MNXM1091524; biggM:12dgr1619Z1819Z)
- phosphate (MNXM9; chebi:43474), HO4P, charge -2, SMILES [H]OP(=O)([O-])[O-]
- 1-9-hexadecenoyl-2-9-octadecenoyl-sn-glycerol-3-phosphate (MNXM1093536; biggM:pa1619Z1819Z)
- H2O (WATER; mnx:WATER), H2O, charge 0, SMILES [H]O[H]

The same reaction in each source database:
- BiGG PAPA_HDE_OLE_c (Phosphatidate phosphatase (16:1(9Z)/18:1(9Z))): Phosphate + 1,2-Diacyl-sn-glycerol(16:1(9Z)/18:1(9Z)) = H2O H2O + 1-9-hexadecenoyl-2-9-octadecenoyl-sn-glycerol-3-phosphate
- BiGG PAPA_HDE_OLE_h (Phosphatidate phosphatase (16:1(9Z)/18:1(9Z))): Phosphate + 1,2-Diacyl-sn-glycerol(16:1(9Z)/18:1(9Z)) = H2O H2O + 1-9-hexadecenoyl-2-9-octadecenoyl-sn-glycerol-3-phosphate
